One subsystem of OptFlux repository model AraGEM, a genome-scale metabolic model of Arabidopsis thaliana: 2 reactions and 2 genes.

reaction | equation | compartment | EC | gene rule | PMID
monodehydroascorbate reductase, putative | NADH_x [peroxisome] + 2 Monodehydroascorbate_c [cytosol] + H+_x [peroxisome] ⇌ NAD+_x [peroxisome] + 2 Ascorbate_c [cytosol] | several | 1.6.5.4 | ATMDAR2 | -
L-ascorbate peroxidase 1, cytosolic (APX1) | Ascorbate_c [cytosol] + H2O2_x [peroxisome] → L-Dehydroascorbate_c [cytosol] + 2 H2O_x [peroxisome] | several | 1.11.1.11 | APX1 | -

Genes: ATMDAR2, APX1

Subsystem: (Transmembrane) Ascorbate and aldarate metabolism